MNXR154015: Uptake of 4-hydroxy-atorvastatin-lactone into hepatocytes

Reaction: hydrogencarbonate (MNXM1094693) [side 1] + 4-hydroxy-atorvastatin-lactone / para-hydroxy-atorvastatin lactone (MNXM744449) [side 2] = hydrogencarbonate (MNXM1094693) [side 2] + 4-hydroxy-atorvastatin-lactone / para-hydroxy-atorvastatin lactone (MNXM744449) [side 1]
Mass and charge balanced. Transport between compartments.
Compounds:
- hydrogencarbonate (MNXM1094693; chebi:17544), CHO3, charge -1, SMILES [H]OC(=O)[O-]
- 4-hydroxy-atorvastatin-lactone / para-hydroxy-atorvastatin lactone (MNXM744449; biggM:4hatvlac), C33H33FN2O5, charge 0, SMILES CC(C)C1=C(C(=O)NC2=CC=C(O)C=C2)C(C2=CC=CC=C2)=C(C2=CC=C(F)C=C2)N1CCC1CC(O)CC(=O)O1

The same reaction in each source database:
- BiGG 4HATVLACthc (Uptake of 4-hydroxy-atorvastatin-lactone into hepatocytes): Bicarbonate [extracellular] + 4-hydroxy-atorvastatin-lactone / para-hydroxy-atorvastatin lactone [cytosol] = Bicarbonate [cytosol] + 4-hydroxy-atorvastatin-lactone / para-hydroxy-atorvastatin lactone [extracellular]
- VMH 4HATVLACthc: Bicarbonate [cytosol] + 4-hydroxy-atorvastatin-lactone / para-hydroxy-atorvastatin lactone [extracellular] => Bicarbonate [extracellular] + 4-hydroxy-atorvastatin-lactone / para-hydroxy-atorvastatin lactone [cytosol]
